Reaction: NAD+ + Coenzyme A + (S)-Methylmalonate semialdehyde <-> NADH + H+ + (R)-2-Methyl-3-oxopropanoyl-CoA (SABIO-RK)